Organism: Agrobacterium fabrum (strain C58 / ATCC 33970) (Agrobacterium tumefaciens (strain C58))

Sub-pathway: UDP from UMP (UMPK route)
Step 1 of 1: Uridylate kinase, gene pyrH (Atu1376), UniProt Q8UFM1, EC 2.7.4.22
  UMP + ATP = UDP + ADP [RHEA:24400]
  Regulation: Allosterically activated by GTP. Inhibited by UTP.
  Location: Cytoplasm
  Evidence for the pathway: by sequence model

Sub-pathway: CTP from UDP
Step 2 of 2: CTP synthase, gene pyrG (Atu1618), UniProt Q8UEY5, EC 6.3.4.2
  UTP + L-glutamine + ATP + H2O = CTP + L-glutamate + ADP + phosphate + 2 H(+) [RHEA:26426]
  L-glutamine + H2O = L-glutamate + NH4(+) [RHEA:15889]
  UTP + NH4(+) + ATP = CTP + ADP + phosphate + 2 H(+) [RHEA:16597]
  Regulation: Allosterically activated by GTP, when glutamine is the substrate; GTP has no effect on the reaction when ammonia is the substrate. The allosteric effector GTP functions by stabilizing the protein conformation that binds the tetrahedral intermediate(s) formed during glutamine hydrolysis. Inhibited by the product CTP, via allosteric rather than competitive inhibition.
  Function: Catalyzes the ATP-dependent amination of UTP to CTP with either L-glutamine or ammonia as the source of nitrogen. Regulates intracellular CTP levels through interactions with the four ribonucleotide triphosphates.
  Evidence for the pathway: by sequence model

Pathway: CTP biosynthesis via de novo pathway (pyrimidine metabolism) in Agrobacterium fabrum (strain C58 / ATCC 33970) (Agrobacterium tumefaciens (strain C58)).
